# hsa-mir-223
Type: microRNA
Organism: Homo sapiens
Identifier: URS000037EC34_9606

Curated causal relations that act on it:
1. RUNX1 (Runt-related transcription factor 1) increases the expression of hsa-mir-223 (microRNA) by transcriptional regulation (indirect).
  Evidence (PMID 25092144; Homo sapiens): We could show that STAT5 is involved in miR-155 induction. STAT5 knockdown in FLT3-ITD model systems reduced miR-155 expression in vitro and in vivo. In silico analyses predicted an STAT binding site in the miR-155 promoter.
2. AML1-ETO (fusion protein) represses the expression of hsa-mir-223 (microRNA) by transcriptional regulation.
  Evidence (PMID 25477897; Mus musculus): The three miR-29 family members in mouse bone marrow cells reduced the level of TET2 as well as its metabolic by-product, 5hmC